CAMK1G
Organism: Homo sapiens
Identifier: Q96NX5
Protein name: Calcium/calmodulin-dependent protein kinase type 1G

Regulation collected from pathway and interaction resources:
1. Signalling regulators without a cited paper, each activates CAMK1G: CALM1, CALM2, CALM3 [KEGG-MEDICUS]; CAMK2B, CAMKK1, CAMKK2 [Wang]
2. AR (Androgen receptor) regulates transcription of CAMK1G [HTRIdb; PMID 20610535]

Intercellular roles and location: intracellular, plasma membrane, receptor